A KEGG ortholog group

Diseases
* Methemoglobinemia (H00235)

Functional classification
* KEGG Orthology (KO) > Not Included in Pathway or Brite > Unclassified: metabolism > Energy metabolism

This ortholog is cytochrome b5.
KEGG ortholog K23490
Symbol: CYB5

Genes in model organisms
* Homo sapiens (human): CYB5A, CYB5B
* Mus musculus (house mouse): Cyb5a, Cyb5b
* Drosophila melanogaster (fruit fly): Cyt-b5, CG3566, CG5157, CG6870
* Caenorhabditis elegans (nematode): cytb-5.1, cytb-5.2
* Saccharomyces cerevisiae (budding yeast): CYB5
* Arabidopsis thaliana (thale cress): CB5-A, CB5-B, CB5-C, CB5-D, CB5-E
* Rattus norvegicus (rat): Cyb5a, Cyb5b
* Danio rerio (zebrafish): cyb5b, cyb5a
* Schizosaccharomyces pombe (fission yeast): oca8, cyb502
* Oryza sativa japonica (Japanese rice): 136355718, 4323846, 4330160, OsJ_16839, 4349127, 4351805

Cross-references
* COG: COG5274

References
* Giordano SJ and Steggles AW. The human liver and reticulocyte cytochrome b5 mRNAs are products from a single gene. Biochem Biophys Res Commun 178:38-44 (1991) PMID:1712589
* Murphy D et al. Constitutively overexpressed 21 kDa protein in Hodgkin lymphoma and aggressive non-Hodgkin lymphomas identified as cytochrome B5b (CYB5B). Mol Cancer 9:14 (2010) doi:10.1186/1476-4598-9-14
